CHRNA4+CHRNA6+CHRNB3
Organism: Homo sapiens
Identifier: complex of P43681_Q05901_Q15825

Regulation collected from pathway and interaction resources:
1. Signalling regulators without a cited paper, each acts on CHRNA4+CHRNA6+CHRNB3: CHAT [CellPhoneDB]

Intercellular roles and location: cell surface, ion channel, receptor, transmembrane, transporter